OptFlux repository model iJK849: Porphyrin and chlorophyll metabolism
Organism: an organism that the file does not name
18 reactions.

1. Glutamyl-tRNA reductase, EC 1.2.1.70
   L-Glutamyl-tRNA(Glu) + NADPH + H+ -> L-Glutamate 1-semialdehyde + TRNA (Glu) + NADP+  (compartment p)

2. HEML
   L-Glutamate 1-semialdehyde -> 5aop + H+  (compartment p)

3. HEMB
   2 5aop + H+ -> Porphobilinogen + 2 H2O  (compartment p)

4. HEMC
   4 Porphobilinogen + H2O -> Hydroxymethylbilane + 4 Ammonia  (compartment p)

5. HEMD
   Hydroxymethylbilane -> Uroporphyrinogen III + H2O  (compartment p)

6. HEME
   Uroporphyrinogen III + 4 H+ -> Coproporphyrinogen III + 4 CO2  (compartment p)

7. HEMF
   Coproporphyrinogen III + 2 O2 + 2 H+ -> Protoporphyrinogen IX + 2 CO2 + 2 h2o2  (compartment p)

8. HEMY
   Protoporphyrinogen IX + 3 O2 -> ppp9 + 3 h2o2  (compartment p)

9. CHLH
   ATP C10H12N5O13P3 + ppp9 + mg2 + H2O -> ADP C10H12N5O10P2 + Phosphate + Magnesium protoporphyrin + 2 H+  (compartment p)

10. S-adenosyl-L-methionine:Mg-protoporphyrin IX methyltransferase
   adlmet + Magnesium protoporphyrin -> S-Adenosyl-L-homocysteine + Magnesium protoporphyrin IX monomethyl ester + H+  (compartment p)

11. BCH1
   Magnesium protoporphyrin IX monomethyl ester + NADPH + H2O -> hmppp9me + NADP+ + 3 H+  (compartment p)

12. BCH2
   hmppp9me + NADPH -> omppp9me + NADP+ + 3 H+  (compartment p)

13. BCH3
   omppp9me + NADPH -> Divinylprotochlorophyllide a + NADP+ + 3 H+  (compartment p)

14. BCHJ
   Divinylprotochlorophyllide a + NADPH + H+ -> Protochlorophyllide a + NADP+  (compartment p)

15. POR2
   Protochlorophyllide a + NADPH + H+ -> NADP+ + chlda  (compartment p)

16. CHLG
   chlda + pdp -> chla + Diphosphate + H+  (compartment p)

17. POR1
   Divinylprotochlorophyllide a + NADPH + H+ -> NADP+ + Divinyl chlorophyllide a  (compartment p)

18. HEMN
   Coproporphyrinogen III + 2 O2 + 2 H+ -> Protoporphyrinogen IX + 2 CO2 + 2 met + 2 5deoade  (compartment p)